AKAP5: pathway-derived functional interactions
Reactome functional interaction network. Organism: Homo sapiens.

AKAP5 is acted on by [catalysis] CAMK2A, CAMK2B, CAMK2D, CAMK2G.
AKAP5 is functionally linked, without direction, to [same complex, shared input] PPP3CB, PRKACA, PRKACB, PRKACG, PRKAR2A, PRKCA, ROBO2, ROBO3.
AKAP5 is functionally linked, without direction, to [same complex] IQGAP1, PRKAR1A, PRKAR1B, PRKAR2B.
AKAP5 is functionally linked, without direction, to [shared input] CACNG2, CACNG3, CACNG4, CACNG8, DLG1, DLG4, EPB41L1, GRIA1, GRIA3, GRIA4, MDM2, MYO6.